A compound

Properties
* Formula: C20H26O6
* Exact mass: 362.1729
* Mol weight: 362.42

Reactions
* this compound + NADP+ <=> (-)-Lariciresinol + NADPH + H+ (R10228, EC 1.23.1.4)

Pathways
* Biosynthesis of various plant secondary metabolites (map00999)
* Biosynthesis of secondary metabolites (map01110)

Classification
* Phytochemical compounds > Phenylpropanoids > Lignans > Lignans

Name of this compound: (+)-Secoisolariciresinol
KEGG compound C20456

Comment
* (-)-Secoisolariciresinol

Cross-references
* CAS: 145265-02-7
* PubChem: 163312193
* PDB-CCD: GNU[PDBj]
